# SPINK1
Organism: Homo sapiens
Identifier: P00995
Protein name: Serine protease inhibitor Kazal-type 1

Regulation collected from pathway and interaction resources:
- E2F4 (Transcription factor E2F4) regulates transcription of SPINK1 [HTRIdb; PMID 17531812]
- HNF1A (Hepatocyte nuclear factor 1-alpha) induces transcription of SPINK1 [ExTRI, NTNU.Curated; PMID 21610753]

Intercellular roles and location: extracellular, intracellular, secreted, secreted peptidase inhibitor